Type: synthetic organic

Targets:
- ASIC1 [ASIC1] (channel blocker, non-selective; pIC50 5.0; human; ASIC1a; PMID 9062189)
- ENaCαβγ [SCNN1A|SCNN1B|SCNN1G] (channel blocker, non-selective; pIC50 8.0; human)
- TRPP2 [PKD2L1] (channel blocker, non-selective; pIC50 6.0; human)

Ligand: benzamil